Type: protein
Organism: Homo sapiens

Targets:
[this protein] up-regulates the activity of B_cell_maturation (phenotype) (indirect). PMID 14718515
[this protein] increases the expression of LNPEP by transcriptional regulation (indirect). PMID 15894523

Regulator: IKZF3
Identifier: Q9UKT9
Protein name: Zinc finger protein Aiolos